Antihypertensive Agents
Homo sapiens, Comparative Toxicogenomics Database, MeSH D000959

Interactions in context:
- [Dexamethasone co-treated with Nifedipine co-treated with Atenolol co-treated with Antihypertensive Agents] results in increased secretion of REN protein (PMID 3142437)

Effects on cell and tissue processes:
- [Dexamethasone co-treated with Nifedipine co-treated with Atenolol co-treated with Antihypertensive Agents] results in decreased regulation of blood pressure, in Cardiovascular System (PMID 3142437)
